Bcl2l13 (MGI:MGI:2136959)
GO-CAM causal activity model. Organism: Mus musculus.

Annotated activities:
- Bcl2l13 acts causally upstream of or within apoptotic process [automatically integrated combinatorial: PMID 12819136]
- Bcl2l13 has no recorded molecular function [no data found: GO_REF:0000015]
- Bcl2l13 acts causally upstream of or within regulation of apoptotic process [automatically integrated combinatorial: PMID 12819136]
Other statements:
- Bcl2l13 (located in mitochondrion) [high throughput direct assay: PMID 18614015]